Pathway figure: Consequences of single severe TBI and repetitive mild TBI: abnormal protein aggregation and risk for chronic neurodegenerative diseases
Paper: Novel therapies for combating chronic neuropathological sequelae of TBI. Milos D. Ikonomovic, et al. Neuropharmacology. ;145(Pt B):160-176. PMC6513317, F1
Possible Mus musculus genes, matched automatically to the figure's text: Apoe, Uchl1, App

Caption: TBI results in multiple pathological cascades involving acute cell loss, axonal injury, blood brain barrier (BBB) disruption, oxidative stress, inflammation, vascular damage and ischemia (1). There is considerable overlap in acute pathology in severe, rmTBI, and blast TBI despite the different injury mechanisms. All are characterized in part by accumulation of aggregation-prone molecules, however, the primary pathology of each depends on activation and propagation of different aggregated molecules chronically after TBI. Specifically, severe TBI is more closely associated with the activation of amyloidogenic pathway due to altered amyloid-β (Aβ) precursor protein (APP) metabolism and accumulation of Aβ peptides (2a), with secondary development of over-phosphorylated tau (p-tau) pathology, while the pathology of rmTBI and blast TBI is driven primarily by p-tau protein (2b) and secondary development of amyloidosis at more advanced age. In addition, aggregates of other proteins (ubiquitin; α-synuclein; transactive response DNA binding protein 43, TDP-43) can be initiated by all forms of TBI and contribute to the mixed proteinopathy of AD (3a) or dementia pugilistica, chronic traumatic encephalopathy (CTE), and parkinsonism (3b). Development and progression of these pathologies can be influenced by genetic factors (a) and aging (b,c), inflammation and comorbidities (c; vascular disease, depression, substance abuse), as well as defective clearance mechanisms involving dysregulation of ubiquitin carboxyl-terminal hydrolase isozyme L1 (UCH-L1) and the proteasome. Chronic neuronal injury combined with toxic intracellular inclusions ultimately results in cell death, loss of synapses and circuits, cognitive impairment, and psychiatric symptoms (4). Early intervention to prevent the initiation and/or propagation of pathological protein aggregates may be the key to breaking the link between TBI and chronic neurodegenerative diseases. Abbreviations: APOE, apolipoprotein E; CAA, cerebral amyloid angiopathy; LB, Lewy bodies; NP, neuritic plaques; NF, neurofibrillary.
